7,8-Dihydro-7,8-dihydroxybenzo(a)pyrene 9,10-oxide
Rattus norvegicus, Comparative Toxicogenomics Database, MeSH D015123

7,8-Dihydro-7,8-dihydroxybenzo(a)pyrene 9,10-oxide results in decreased expression of mRNA:
- Acsl3, Gpx4, Slc7a11 (PMID 39826883)

7,8-Dihydro-7,8-dihydroxybenzo(a)pyrene 9,10-oxide results in decreased expression of protein:
- Acsl3, Gpx4, Slc7a11 (PMID 39826883)

7,8-Dihydro-7,8-dihydroxybenzo(a)pyrene 9,10-oxide results in increased expression of mRNA:
- Ptgs2 (PMID 39826883)

Interactions in context:
- ACSL3 protein inhibits the reaction [7,8-Dihydro-7,8-dihydroxybenzo(a)pyrene 9,10-oxide results in decreased expression of GPX4 mRNA] (PMID 39826883)
- ACSL3 protein inhibits the reaction [7,8-Dihydro-7,8-dihydroxybenzo(a)pyrene 9,10-oxide results in decreased expression of GPX4 protein] (PMID 39826883)
- ACSL3 protein inhibits the reaction [7,8-Dihydro-7,8-dihydroxybenzo(a)pyrene 9,10-oxide results in decreased expression of SLC7A11 mRNA] (PMID 39826883)
- ACSL3 protein inhibits the reaction [7,8-Dihydro-7,8-dihydroxybenzo(a)pyrene 9,10-oxide results in decreased expression of SLC7A11 protein] (PMID 39826883)
- ACSL3 protein inhibits the reaction [7,8-Dihydro-7,8-dihydroxybenzo(a)pyrene 9,10-oxide results in increased expression of PTGS2 mRNA] (PMID 39826883)
- ferrostatin-1 inhibits the reaction [7,8-Dihydro-7,8-dihydroxybenzo(a)pyrene 9,10-oxide results in decreased expression of GPX4 mRNA] (PMID 39826883)
- ferrostatin-1 inhibits the reaction [7,8-Dihydro-7,8-dihydroxybenzo(a)pyrene 9,10-oxide results in decreased expression of GPX4 protein] (PMID 39826883)
- ferrostatin-1 inhibits the reaction [7,8-Dihydro-7,8-dihydroxybenzo(a)pyrene 9,10-oxide results in increased expression of PTGS2 mRNA] (PMID 39826883)
- ferrostatin-1 inhibits the reaction [7,8-Dihydro-7,8-dihydroxybenzo(a)pyrene 9,10-oxide results in decreased expression of SLC7A11 mRNA] (PMID 39826883)
- ferrostatin-1 inhibits the reaction [7,8-Dihydro-7,8-dihydroxybenzo(a)pyrene 9,10-oxide results in decreased expression of SLC7A11 protein] (PMID 39826883)

Effects on cell and tissue processes:
- 7,8-Dihydro-7,8-dihydroxybenzo(a)pyrene 9,10-oxide affects cellular iron ion homeostasis, in Hippocampus, Neurons, Cells, Cultured (PMID 39826883)
- [7,8-Dihydro-7,8-dihydroxybenzo(a)pyrene 9,10-oxide affects cellular iron ion homeostasis] which results in increased abundance of Iron, in Hippocampus, Neurons, Cells, Cultured (PMID 39826883)
- ACSL3 protein inhibits the reaction [[7,8-Dihydro-7,8-dihydroxybenzo(a)pyrene 9,10-oxide affects cellular iron ion homeostasis] which results in increased abundance of Iron], in Hippocampus, Neurons, Cells, Cultured (PMID 39826883)
- ferrostatin-1 inhibits the reaction [[7,8-Dihydro-7,8-dihydroxybenzo(a)pyrene 9,10-oxide affects cellular iron ion homeostasis] which results in increased abundance of Iron], in Hippocampus, Neurons, Cells, Cultured (PMID 39826883)
- 7,8-Dihydro-7,8-dihydroxybenzo(a)pyrene 9,10-oxide results in decreased cellular metabolic process, in Hippocampus, Neurons, Cells, Cultured (PMID 39826883)
- ACSL3 protein inhibits the reaction [7,8-Dihydro-7,8-dihydroxybenzo(a)pyrene 9,10-oxide results in decreased cellular metabolic process], in Hippocampus, Neurons, Cells, Cultured (PMID 39826883)
- ferrostatin-1 inhibits the reaction [7,8-Dihydro-7,8-dihydroxybenzo(a)pyrene 9,10-oxide results in decreased cellular metabolic process], in Hippocampus, Neurons, Cells, Cultured (PMID 39826883)
- 7,8-Dihydro-7,8-dihydroxybenzo(a)pyrene 9,10-oxide affects glutathione metabolic process, in Hippocampus, Neurons, Cells, Cultured (PMID 39826883)
- [7,8-Dihydro-7,8-dihydroxybenzo(a)pyrene 9,10-oxide affects glutathione metabolic process] which results in decreased abundance of Glutathione, in Hippocampus, Neurons, Cells, Cultured (PMID 39826883)
- ACSL3 protein inhibits the reaction [[7,8-Dihydro-7,8-dihydroxybenzo(a)pyrene 9,10-oxide affects glutathione metabolic process] which results in decreased abundance of Glutathione], in Hippocampus, Neurons, Cells, Cultured (PMID 39826883)
- ferrostatin-1 inhibits the reaction [[7,8-Dihydro-7,8-dihydroxybenzo(a)pyrene 9,10-oxide affects glutathione metabolic process] which results in decreased abundance of Glutathione], in Hippocampus, Neurons, Cells, Cultured (PMID 39826883)
- 7,8-Dihydro-7,8-dihydroxybenzo(a)pyrene 9,10-oxide results in decreased glutathione peroxidase activity, in Hippocampus, Neurons, Cells, Cultured (PMID 39826883)
- ACSL3 protein inhibits the reaction [7,8-Dihydro-7,8-dihydroxybenzo(a)pyrene 9,10-oxide results in decreased glutathione peroxidase activity], in Hippocampus, Neurons, Cells, Cultured (PMID 39826883)
- ferrostatin-1 inhibits the reaction [7,8-Dihydro-7,8-dihydroxybenzo(a)pyrene 9,10-oxide results in decreased glutathione peroxidase activity], in Hippocampus, Neurons, Cells, Cultured (PMID 39826883)
- 7,8-Dihydro-7,8-dihydroxybenzo(a)pyrene 9,10-oxide results in increased lipid oxidation, in Hippocampus, Neurons, Cells, Cultured (PMID 39826883)
- [7,8-Dihydro-7,8-dihydroxybenzo(a)pyrene 9,10-oxide results in increased lipid oxidation] which results in increased abundance of Malondialdehyde, in Hippocampus, Neurons, Cells, Cultured (PMID 39826883)
- ACSL3 protein inhibits the reaction [[7,8-Dihydro-7,8-dihydroxybenzo(a)pyrene 9,10-oxide results in increased lipid oxidation] which results in increased abundance of Malondialdehyde], in Hippocampus, Neurons, Cells, Cultured (PMID 39826883)
- ferrostatin-1 inhibits the reaction [[7,8-Dihydro-7,8-dihydroxybenzo(a)pyrene 9,10-oxide results in increased lipid oxidation] which results in increased abundance of Malondialdehyde], in Hippocampus, Neurons, Cells, Cultured (PMID 39826883)
- 7,8-Dihydro-7,8-dihydroxybenzo(a)pyrene 9,10-oxide results in decreased mitochondrion organization, in Hippocampus, Neurons, Cells, Cultured, Mitochondria (PMID 39826883)
- ACSL3 protein inhibits the reaction [7,8-Dihydro-7,8-dihydroxybenzo(a)pyrene 9,10-oxide results in decreased mitochondrion organization], in Hippocampus, Neurons, Cells, Cultured, Mitochondria (PMID 39826883)
- ferrostatin-1 inhibits the reaction [7,8-Dihydro-7,8-dihydroxybenzo(a)pyrene 9,10-oxide results in decreased mitochondrion organization], in Hippocampus, Neurons, Cells, Cultured, Mitochondria (PMID 39826883)
